Compound: 2-Hydroxychromene-2-carboxylate
KEGG compound C06204
Also called: 2-Hydroxy-2H-chromene-2-carboxylate

Properties:
- Formula: C10H8O4
- Exact mass: 192.0423
- Mol weight: 192.17

Reactions:
- Naphthalene-1,2-diol + Oxygen <=> 2-Hydroxychromene-2-carboxylate (R04117, EC 1.13.11.56)
- trans-o-Hydroxybenzylidenepyruvate <=> 2-Hydroxychromene-2-carboxylate (R05137, EC 5.99.1.4)

Pathways:
- Naphthalene degradation (map00626)
- Metabolic pathways (map01100)
- Microbial metabolism in diverse environments (map01120)
- Degradation of aromatic compounds (map01220)

Modules:
- Naphthalene degradation, naphthalene => salicylate (M00534)

Cross-references:
- PubChem: 8454
- ChEBI: 28992
- NIKKAJI: J2.372.221F
